PSTPIP2 (proline-serine-threonine phosphatase interacting protein 2)
Signalling relations curated in SPIKE. Organism: Homo sapiens.

- Upstream: ATR regulates (effect not stated) PSTPIP2 by phosphorylation. Stokes et al (Comb Lab) [Stokes 2007, PMID 18077418]